Reaction: pelargonidin 3-O-[2"-O-xylosyl) 6"-O-(caffeoyl) glucoside + CoA = Pelargonidin 3-O-beta-D-sambubioside + (E)-caffeoyl-CoA
Mass and charge balanced.
Compounds:
- pelargonidin 3-O-[2"-O-xylosyl) 6"-O-(caffeoyl) glucoside (MNXM1368647; seedM:cpd35989), C35H34O17, charge 0, SMILES O=C(/C=C/C1=CC=C(O)C(O)=C1)OC[C@H]1O[C@@H](OC2=C(C3=CC=C(O)C=C3)OC3=CC(O)=CC(=O)C3=C2)[C@H](O[C@@H]2OC[C@@H](O)[C@H](O)[C@H]2O)[C@@H](O)[C@@H]1O
- CoA (MNXM727276; chebi:57287), C21H32N7O16P3S, charge -4, SMILES CC(C)(COP(=O)([O-])OP(=O)([O-])OC[C@H]1O[C@@H](N2C=NC3=C2N=CN=C3N)[C@H](O)[C@@H]1OP(=O)([O-])[O-])[C@@H](O)C(=O)NCCC(=O)NCCS
- Pelargonidin 3-O-beta-D-sambubioside (MNXM1368843; seedM:cpd31135), C26H28O14, charge 0, SMILES O=C1C=C(O)C=C2OC(C3=CC=C(O)C=C3)=C(O[C@@H]3O[C@H](CO)[C@@H](O)[C@H](O)[C@H]3O[C@@H]3OC[C@@H](O)[C@H](O)[C@H]3O)C=C12
- (E)-caffeoyl-CoA (MNXM1369521; chebi:87136), C30H38N7O19P3S, charge -4, SMILES CC(C)(COP(=O)([O-])OP(=O)([O-])OC[C@H]1O[C@@H](N2C=NC3=C2N=CN=C3N)[C@H](O)[C@@H]1OP(=O)([O-])[O-])[C@@H](O)C(=O)NCCC(=O)NCCSC(=O)/C=C/C1=CC=C(O)C(O)=C1

The same reaction in each source database:
- ModelSEED: Caffeoyl-CoA + cpd34919 = CoA + cpd35989

Names: anthocyanidin 3-sambubioside acyltransferase

Source identifiers: ModelSEED rxn47977
MetaNetX MNXR196942
